SynGO synapse annotation of Trio
Organism: Rattus norvegicus
Type: Gene Ontology causal activity model
Rationale: From Results section: "Similar to PSD-95, the CAZ proteins Piccolo, Bassoon, and ELKS2 were enriched in the synaptic junctional preparations (Fig 1C). Intriguingly, the FL, 9L, and 9S isoforms of Trio were also highly enriched in these preparations (Fig 1C). These results suggest that, while most Trio isoforms were down regulated during brain development (Fig 1B), the high molecular weight Trio isoforms (FL, 9S, 9L) that continue to be expressed in the adult brain were highly enriched in synaptic junctions (Fig 1C)." "Qualitatively, most Trio puncta were observed to co-localize with Piccolo and PSD-95 positive puncta (arrows in Fig 2B). In a quantitative assessment, we found that ~75% of PSD-95-positive Piccolo puncta were Trio positive, while less than 50% of PSD-95-negative Piccolo puncta were Trio positive (Fig 2D, left panel)." (...) "Similar results were obtained when the experiment was performed with antibodies to Synaptophysin and PSD-95 (Fig 2C and 2D), supporting the concept that a significant fraction of the longer Trio isoforms are localized at synapses in mature neurons." "In this analysis, GFP-Trio-FL exhibited a punctate pattern in the cell soma and dendrites, yet appeared excluded from the nucleus (Fig 3A). At higher magnification, GFP-Trio-FL clearly localized to dendritic shafts and spines (arrowhead in panel B)(Fig 3A and 3B). It was also present in axons (Fig 3A and 3C)" (...) "In the distal axon, GFP-Trio-FL was found in distinct puncta that frequently co-localized with Piccolo adjacent to the MAP2-labeled dendrites of untransfected neurons (arrows in Fig 3C). This analysis demonstrated that Trio, when expressed exogenously in mature cultured neurons, not only localized within dendritic spines, but also localized within presynaptic terminals". Experimental description: From M&M section: "The human Trio cDNA (accession number AF091395) in EGFP-C1 vector (Clontech) was provided by Dr. Anne Debant" Rat should alse be considered for this report, since IF and WB assays were performed on rat hippocampal primary neurons cultures and rat forebrain synaptosomes and PSDs, respectively. From M&M section: - Cultures: "Hippocampal cultures were prepared using a modified Banker culture protocol [49]. Briefly, time pregnant Sprague Dawley rats (Charles River) were euthanized with carbon dioxide and decapitated and embryos (E18) harvested." - Subcellular fractionation: "Postsynaptic densities (PSD) from adult rat forebrains were generated using a standard protocol"

Annotated activities:
1. activity of Trio [cell fractionation, cell-based assay, confocal microscopy, immunodetection assay, over expression analysis, qualitative western immunoblotting: PMID 27907191]
   occurs in: postsynapse (part of glutamatergic synapse (part of hippocampal formation)) [PMID 27907191]

Gene products: Trio